GNAQ (guanine nucleotide binding protein (G protein), q polypeptide)
Signalling relations curated in SPIKE. Organism: Homo sapiens.

- Member of: G-alpha (Q) (family); GNA (family)
- Upstream: MTNR1A activates (+) GNAQ by physical interaction [Brydon 1999, PMID 10598579]
- Downstream: GNAQ inhibits (-) GSK3B by physical interaction [Salmanian 2010, PMID 20399743]
- Interacts with: AGTR1 (IP) [PMID 17498700]; CXCR5 [PMID 15251452]